# UDP-GalNAcA 5-epimerase
KEGG ortholog K26218
Symbol: wbgV

Reactions catalysed
- UDP-N-acetyl-D-galactosaminuronic acid <=> UDP-2-acetamido-2-deoxy-L-altruronic acid (R13088)

Pathways
- O-Antigen nucleotide sugar biosynthesis (map00541)
- Biosynthesis of nucleotide sugars (map01250)

References
- Shepherd JG et al. Comparison of O-antigen gene clusters of Escherichia coli (Shigella) sonnei and Plesiomonas shigelloides O17: sonnei gained its current plasmid-borne O-antigen  genes from P. shigelloides in a recent event. Infect Immun 68:6056-61 (2000) doi:10.1128/IAI.68.10.6056-6061.2000
- Xu DQ et al. Molecular cloning and characterization of genes for Shigella sonnei form I O polysaccharide: proposed biosynthetic pathway and stable expression in a live salmonella vaccine vector. Infect Immun 70:4414-23 (2002) doi:10.1128/IAI.70.8.4414-4423.2002
